F9 (MGI:MGI:88384)
Organism: Mus musculus
Type: Gene Ontology causal activity model

Annotated activities:
- F9 acts causally upstream of or within blood coagulation [PMID 15178576]
- F9 has peptidase activity [PMID 15178576]